cldn7a (ZFIN:ZDB-GENE-040718-29)
Organism: Danio rerio
Type: Gene Ontology causal activity model

Annotated activities:
- cldn7a acts causally upstream of or within head development [PMID 25439725]